Proposed model for the functional connection of the Pbs2-Hog1 MAPK pathway with the fungal two-component system in C
A Unique Fungal Two-Component System Regulates Stress Responses, Drug Sensitivity, Sexual Development, and Virulence of Cryptococcus neoformans. Yong-Sun Bahn, et al. Mol Biol Cell. 2006 Jul;17(7):3122-3135. PMC1483045, F10

Proposed model for the functional connection of the Pbs2-Hog1 MAPK pathway with the fungal two-component system in C. neoformans. Under normal conditions, the Hog1 MAPK is constitutively phosphorylated (inactive form) via the Pbs2 MAPKK and an unknown MAPKKK. Phosphorylated Hog1 MAPK functions to repress capsule and melanin production and sexual development under normal growth conditions. Because the Tco1 and Tco2 sensor kinases do not significantly affect the constitutive phosphorylation of Hog1, another sensor or internal signaling enables Ssk1 to trigger constitutively phosphorylate the Hog1 MAPK. In response to diverse stresses or exposure to the antifungal drug fludioxonil or the toxic metabolic by-product MG, a variety of sensor kinases, including Tco1 and Tco2, or sensor-independent internal signaling further activates Ssk1, which in turn activates a Hog1-specific phosphatase to dephosphorylate and activate the Hog1 MAPK.

Candidate Homo sapiens genes, from OCR of the figure and alias matching: BRD2, HMOX2, BUB1B
